Relations of Homo sapiens STX1B in PANTHER, through Pathway Commons
These relations were computed from reaction records, so a cited paper may support only one of the underlying steps.

STX1B catalyses a step that precedes the step catalysed by ACHE; BCHE.